RBBP5 (retinoblastoma binding protein 5)
Signalling relations curated in SPIKE. Organism: Homo sapiens.

Member of: SETD1-COMPASS (complex); MLL3/4-COMPASS (complex); MLL1/2-COMPASS (complex)
Upstream: ATM regulates (effect not stated) RBBP5 by phosphorylation [Matsuoka 2007, PMID 17525332]
Upstream: ATR regulates (effect not stated) RBBP5 by phosphorylation. Stokes et al (Comb Lab) [Stokes 2007, PMID 18077418]
Interacts with: ARFGEF3 (IP) [PMID 17041588]; KMT2D (Y2H) [PMID 17145710]; CHD8 (IP) [PMID 20085832]; CUL4A (Y2H) [PMID 17145710]; KMT2A (Y2H) [PMID 16878130, 17145710]; ESR1 (Y2H) [PMID 17145710]; DDB1 (Y2H) [PMID 17145710]; ASH2L (Y2H) [PMID 17145710]; WDR5 (IP) [PMID 16713569]; WDR5B (Y2H) [PMID 17145710]; CUL4B (Y2H) [PMID 17145710]; HCFC2 (Y2H) [PMID 17145710]